KCNJ4: innate immunity interactions
Curated in InnateDB. Organism: Homo sapiens.

- KCNJ4 physically interacts with SNTA1 (physical interaction). peptide array, PMID 15123239; unspecified method, PMID 15123239